SCS2 (SGD:S000000922)
GO-CAM causal activity model. Organism: Saccharomyces cerevisiae S288C.

Annotated activities:
- SCS2 has FFAT motif binding; input OPI1 [physical interaction: PMID 12727870]
- SCS2 has FFAT motif binding [mutant phenotype: PMID 12727870]
- SCS2 acts in regulation of intracellular lipid transport [mutant phenotype: PMID 12727870]
- SCS2 acts in subtelomeric heterochromatin formation [genetic interaction: PMID 11333225]
- SCS2 acts in phospholipid biosynthetic process [mutant phenotype: PMID 9537365]
- SCS2 acts in endoplasmic reticulum inheritance [mutant phenotype: PMID 17984322]
- SCS2 acts in endoplasmic reticulum polarization [direct assay: PMID 25083872]
- SCS2 acts in endoplasmic reticulum membrane organization [genetic interaction: PMID 23237950]
- SCS2 acts in negative regulation of protein import into nucleus (input OPI1) [mutant phenotype, physical interaction: PMID 12727870]
- SCS2 acts in regulation of phosphatidylinositol dephosphorylation [genetic interaction: PMID 23237950]
- SCS2 has phosphatidylinositol binding [direct assay: PMID 17963691]
Other statements:
- SCS2 (located in cellular bud neck) [physical interaction: PMID 25083872]
- SCS2 (located in cellular bud tip) [direct assay: PMID 17984322]
- SCS2 (located in cortical endoplasmic reticulum) [direct assay: PMID 40550329]
- SCS2 (located in endoplasmic reticulum membrane) [direct assay: PMID 9537365]
- SCS2 (located in endoplasmic reticulum) [direct assay: PMID 12727870]
- SCS2 (located in endoplasmic reticulum-plasma membrane contact site) [direct assay: PMID 40550329]
- SCS2 (located in nuclear envelope) [direct assay: PMID 25420878]
- SCS2 (located in nuclear membrane) [direct assay: PMID 9537365]
- SCS2 (located in nucleus-vacuole junction) [direct assay: PMID 25420878]
- SCS2 (located in plasma membrane) [direct assay: PMID 25420878]